Organism: Clostridium novyi NT
Source: RegPrecise 3
Regulator type: Transcription factor
Regulation mode: repressor
Size: 4 genes in 2 operons
Method: comparative genomics reconstruction; positions are relative to the first gene's start codon

Regulated operons:
- niaX. Site: TACTACTGTATATACAGTAGTA at -42 (score 6.5). Genes: niaX (NT01CX_1651): Substrate-specific component NiaX of predicted niacin ECF transporter.
- nadA-nadB-nadC. Site: TTAAGGTGTATATACACATGTG at -61 (score 5.9). Genes: nadA (NT01CX_0090): Quinolinate synthetase (EC 4.1.99.-); nadB (NT01CX_0089): L-aspartate oxidase (EC 1.4.3.16); nadC (NT01CX_0088): Quinolinate phosphoribosyltransferase [decarboxylating] (EC 2.4.2.19).

Regulon: NiaR regulon
Biological process: NAD biosynthesis
Effector: Niacin
Regulator family: NiaR
Regulator locus tag: NT01CX_0853
Regulog: NiaR - Clostridia-1
